Category: Caffeine metabolism
Organism: Homo sapiens
Source: KEGG-PC, pathway

Members (4):
- CYP1A2, CYP3A43, F5H5R8, XDH